PLXNB2: pathway-derived functional interactions
Reactome functional interaction network. Organism: Homo sapiens.

PLXNB2 is acted on by [expression control] EP300.